L-threonine degradation via oxydo-reductase pathway in Protochlamydia amoebophila (strain UWE25)

Class: Amino-acid degradation

Sub-pathway: glycine from L-threonine
Step 1 of 2: L-threonine 3-dehydrogenase, gene tdh (pc0810), UniProt Q6MD15, EC 1.1.1.103
  L-threonine + NAD(+) = (2S)-2-amino-3-oxobutanoate + NADH + H(+) [RHEA:13161]
  Cofactors: Zn(2+)
  Location: Cytoplasm
  Function: Catalyzes the NAD(+)-dependent oxidation of L-threonine to 2-amino-3-ketobutyrate.
  Evidence for the pathway: by sequence model
